Organism: Mus musculus
Assembly: Heterodimer

Components:
Calcrl (Calcitonin gene-related peptide type 1 receptor, UniProt Q9R1W5), 1 copy
Ramp3 processed chain (Receptor activity-modifying protein 3, UniProt Q9WUP1-PRO_0000030177), 1 copy

Ligands: Adrenomedullin (AM, ADM) (P97297, PRO_0000000967)
Evidence: biological system reconstruction evidence based on homology evidence used in manual assertion (ECO:0005610)
References: PMID 18687416, PMID 21649645, PMID 24115156, PMID 10347248

Complex: Adrenomedullin receptor AM2 complex
Complex Portal accession: CPX-3151
Also called: AMD2 receptor; CALRL-RAMP3 complex; AM2 complex; Adrenomedullin receptor AM2; CALCRL/RAMP3

A transmembrane, G-protein-coupled signalling receptor complex that serves as the adrenomedullin (AM) receptor to control neovascularization and the stabilization of vascular integrity. AM, a polypeptide, belongs to the calcitonin family of peptides. It is produced by vascular smooth muscle cells and endothelial cells and has strong hypotensive and vasodilation activity. RAMP3 is responsible for transporting CALCRL to the plasma membrane.

Properties: Consisting of the calcitonin receptor-like receptor (CALCRL), a class B G-protein-coupled receptor, and RAMP3, a receptor activity-modifying protein. The ligand binding site resides in the dimerization-interface of the extracellular domains.

Gene Ontology: adrenomedullin binding (GO:1990409); adrenomedullin receptor activity (GO:0001605); adrenomedullin receptor complex (GO:1903143); adenylate cyclase-activating G-protein coupled receptor signaling pathway (GO:0007189); adrenomedullin receptor signaling pathway (GO:1990410); G-protein coupled peptide receptor activity (GO:0008528)